Target: KCNH4
Organism: Homo sapiens
Identifier: Q9UQ05
Protein name: Voltage-gated delayed rectifier potassium channel KCNH4

Regulation collected from pathway and interaction resources:
- Transcription factors without a cited paper, each regulates transcription of KCNH4: MYC [JASPAR, RegNetwork, TRED, DoRothEA confidence C]

Intercellular roles and location: ion channel, peripheral, transmembrane, transporter